# sigma-54 dependent transcriptional regulator, positive regulator of biofilm formation
KEGG ortholog K20919
Symbol: vpsR, cpsR

Pathways:
Biofilm formation - Vibrio cholerae (map05111)

Functional classification:
KEGG Orthology (KO) > Brite Hierarchies > Protein families: genetic information processing > Transcription factors
Transcription factors > Prokaryotic type > Helix-turn-helix > Other families

Cross-references:
COG: COG1221 COG2204

References:
Yildiz FH et al. VpsR, a Member of the Response Regulators of the Two-Component Regulatory Systems, Is Required for Expression of vps Biosynthesis Genes and EPS(ETr)-Associated Phenotypes in Vibrio cholerae O1 El Tor. J Bacteriol 183:1716-26 (2001) doi:10.1128/JB.183.5.1716-1726.2001
Guvener ZT and McCarter LL. Multiple regulators control capsular polysaccharide production in Vibrio parahaemolyticus. J Bacteriol 185:5431-41 (2003) doi:10.1128/JB.185.18.5431-5441.2003
